# Hymatoxin A
KEGG compound C09109

## Properties
* Formula: C20H29O7S
* Exact mass: 413.1634
* Mol weight: 413.51

## Classification
* Phytochemical compounds > Terpenoids > Diterpenoids (C20) > Others

## Cross-references
* CAS: 109621-33-2
* PubChem: 11301
* KNApSAcK: C00003436
* NIKKAJI: J2.768.657E
